Organism: Homo sapiens
Source: UniProt family, family

Members (4):
EIF4E, EIF4E1B, EIF4E2, EIF4E3

Category: Eukaryotic initiation factor 4E